Oxidized dithiothreitol (cpd00823) in ModelSEED biochemistry

formula C4H8O2S2, charge 0, mass 152.0; SMILES O[C@H]1CSSC[C@@H]1O; InChIKey YPGMOWHXEQDBBV-IMJSIDKUSA-N

KEGG C01119; MetaCyc OXIDIZED-DITHIOTHREITOL; BiGG dttOX

Formed in:
- Dithiothreitol + Selenocysteine <=> L-Alanine + H+ + Oxidized dithiothreitol + Selenide (rxn10771)
- Dithiothreitol + 2,3-Epoxymenaquinone <=> H2O + Oxidized dithiothreitol + mql7 (rxn16838, EC 1.1.4.1)
Consumed in:
- H2O + Oxidized dithiothreitol + Vitamin K1 <=> Dithiothreitol + Vitamin K1 oxide (rxn02509, EC 1.1.4.1)
- Oxidized dithiothreitol + 3-Hydroxy-vitamin K <=> Dithiothreitol + Vitamin K1 oxide (rxn02510, EC 1.1.4.2)
- Oxidized dithiothreitol + 2-Hydroxy-vitamin K <=> Dithiothreitol + Vitamin K1 oxide (rxn04063, EC 1.1.4.2, 1.17.4.5)
- H2O + Oxidized dithiothreitol + Vitamin K <=> Dithiothreitol + Vitamin K1 oxide (rxn06431, EC 1.1.4.1)
- H2O + Oxidized dithiothreitol + Vitamin K <=> Dithiothreitol + Vitamin K epoxide (rxn39412)